sucrose degradation V (mammalian)

Organism: Homo sapiens
Source: HumanCyc (Pathway Commons 12) PWY66-373

Sucrose (table sugar) is an important dietary nutrient both as an energy storage molecule and by providing an aesthetic component to food, sweetness. Sucrose is widely produced by plants and when ingested by humans is degraded in the small intestine by the sucrase component of a bifunctional enzyme attached to the lumenal membrane of enterocytes (PMID 807575). This bi-functional enzyme (sucrase/isomaltase) is encoded by the SI gene, which produces a single polypeptide that is proteolytically cleaved into two monomers which maintain a very stable heterodimeric configuration. Glucose, as a metabolite of starch or sucrose degradation, is taken up into small intestine enterocytes by the Na+/glucose cotransporter (SGLT1) expressed on the lumenal membrane (PMID 12885248). Human mutations in the SGLT1 gene have been shown to cause Glucose-Galactose Malabsorption (GGM) resulting in neonatal onset of diarrhea leading to death unless glucose and galactose are removed from the diet (PMID 8563765). Fructose is another common sweetener that is degraded by this pathway as well. Fructose, as metabolite of sucrose degradation or as dietary nutrient, is absorbed by the GLUT5 transporter on the brush border membrane of enterocytes of the small intestine (PMID 1550217). The efflux transporter, GLUT2, resides in the basolateral membrane of intestinal cells and transports fructose into the bloodstream (PMID 8457197), where it is carried throughout the body and metabolized by three closely related, tissue-specific enzymes. Fructose has been used for intravenous feeding to trauma victims in hospitals, but very high plasma levels carry risks of lactic acidosis and are detrimental to the liver so this procedure is generally avoided.
Evidence (PubMed): 807575

Steps in order:

Step 1. sucrose + H2O → beta-D-fructofuranose + alpha-D-glucose
Reaction: H2O + sucrose → beta-D-fructofuranose + alpha-D-glucose
Location: cytosol
Enzyme or catalyst: sucrase isomaltase intestinal//sucrase//isomaltase (HS17577-MONOMER) | sucrase isomaltase intestinal//sucrase//isomaltase (HS14747-MONOMER) | Sucrase (SI) [Golgi apparatus] (EC 3.2.1.48)
Evidence (PubMed): 807575
Followed by: step 2, step 6

Step 2. beta-D-fructofuranose + ATP → fructose-1-phosphate + ADP + H+
Reaction: ATP + beta-D-fructofuranose → ADP + H+ + fructose-1-phosphate
Location: cytosol
Enzyme or catalyst: ketohexokinase (EC 2.7.1.3)
Where:
  ketohexokinase = complex of 2 Ketohexokinase (KHK)
Evidence (PubMed): 2996495
Followed by: step 3

Step 3. fructose-1-phosphate → dihydroxyacetone phosphate + D-glyceraldehyde
Reaction: fructose-1-phosphate → dihydroxyacetone phosphate + D-glyceraldehyde
Location: cytosol
Enzyme or catalyst: Fructose-bisphosphate aldolase A | fructose-bisphosphate aldolase B | Fructose-bisphosphate aldolase C (EC 4.1.2.13)
Where:
  Fructose-bisphosphate aldolase A = complex of 4 Fructose-bisphosphate aldolase A (ALDOA)
  fructose-bisphosphate aldolase B = complex of 4 Fructose-bisphosphate aldolase B (ALDOB)
Evidence (PubMed): 2649152, 4982047
Followed by: step 5, step 4

Step 4. D-glyceraldehyde 3-phosphate ↔ dihydroxyacetone phosphate
Reaction: dihydroxyacetone phosphate → D-glyceraldehyde 3-phosphate
Location: cytosol
Enzyme or catalyst: TIM | TIM (HS17626-MONOMER) | TIM (HS16708-MONOMER) (EC 5.3.1.1)
Where:
  TIM = complex of 2 TIM (TPI1)
Evidence (PubMed): 999838

Step 5. D-glyceraldehyde + ATP → D-glyceraldehyde 3-phosphate + ADP + H+
Reaction: ATP + D-glyceraldehyde → ADP + H+ + D-glyceraldehyde 3-phosphate
Location: cytosol
EC 2.7.1.28

Step 6. alpha-D-glucose ↔ beta-D-glucose
Reaction: alpha-D-glucose → beta-D-glucose
Location: cytosol
Enzyme or catalyst: aldose 1-epimerase (GALM) (EC 5.1.3.3)
Evidence (PubMed): 12753898

Members (10): ALDOA, ALDOB, GALM, HS14747-MONOMER, HS16708-MONOMER, HS17577-MONOMER, HS17626-MONOMER, KHK, SI, TPI1